RPS20 (ribosomal protein S20)
Signalling relations curated in SPIKE. Organism: Homo sapiens.

- Member of: 40S ribosomal complex (complex); Ribosomal proteins (family)
- Interacts with: NDRG1 (Y2H) [PMID 17145710]; NEDD8 [PMID 18274552]; MPHOSPH6 (Y2H) [PMID 17145710]; GRB2 (Y2H) [PMID 17145710]; MAP3K14 (Y2H) [PMID 14743216, 17145710]; IKBKG (Y2H) [PMID 14743216, 17145710]